Caption: Methodological considerations for investigating the dimensions of emotion. Starting from the domain of research, this flowchart guides decisions about stimulus selection, task selection, and analysis strategies. The final section organizes analytic strategies based on assumptions about latent structure—dimensional, categorical, hierarchical/hybrid, or network-based—and distinguishes between exploratory from confirmatory approaches. Examples of commonly used methods are listed under each analytic pathway. While structured as a flowchart, this figure is not a strict decision tree: many research paths may converge on similar analytic approaches, reflecting the fact that emotion research often relies on shared methods across different theoretical aims and task designs. The chart is best interpreted as a modular guide to core methodological options, rather than a prescriptive linear pipeline
Paper: Investigating the Structure of Emotion: Tools, Pitfalls and Recommendations. Chujun Lin, et al. Affect Sci. 2025 Dec;6(4). PMC12894546, F4
Pathway figure: Methodological considerations for investigating the dimensions of emotion
